Drug: Eravacycline dihydrochloride (USAN)
KEGG drug D10421
Also called: Xerava (TN)

## Properties
* Formula: C27H31FN4O8. 2HCl
* Exact mass: 630.1659
* Mol weight: 631.47

## Efficacy
* Antibiotic, Protein biosynthesis inhibitor

## Targets
* 30S ribosomal subunit

## Interactions
* Drug interaction

## Class
* Antibacterial
* DG01197  Tetracycline antibiotic

## Classification
* Anatomical Therapeutic Chemical (ATC) classification > J ANTIINFECTIVES FOR SYSTEMIC USE > J01 ANTIBACTERIALS FOR SYSTEMIC USE > J01A TETRACYCLINES > J01AA Tetracyclines > J01AA13 Eravacycline
* USP drug classification > Antibacterials > Tetracyclines > Eravacycline
* Drug groups > Antibacterial > DG01197  Tetracycline antibiotic > DG01199  Eravacycline
* Drug classes > Antibacterial > DG01197  Tetracycline antibiotic
* Antimicrobials > Antibacterials > Protein biosynthesis inhibitor > Tetracycline

## Comment
* ATC code: J01AA13
* Chemical structure group: DG01199
* Product (DG01199): D10421<US>

## Cross-references
* CAS: 1334714-66-7
* PubChem: 172232514
